Altered skeletal muscle metabolic pathways, age, systemic inflammation, and low cardiorespiratory fitness associate with improvements in disease activity following high-intensity interval training in persons with rheumatoid arthritis
Altered skeletal muscle metabolic pathways, age, systemic inflammation, and low cardiorespiratory fitness associate with improvements in disease activity following high-intensity interval training in persons with rheumatoid arthritis. Brian J. Andonian, et al. Arthritis Res Ther. 2021;23:187. PMC8272378, F2

Is altered skeletal muscle metabolism linked to fueling chronic inflammation? Figure summarizes skeletal muscle cellular metabolic pathways that may contribute to rheumatoid arthritis (RA) chronic inflammation based on differentially expressed RA muscle genes that are highly associated with disease activity score in 28 joints (DAS-28) (*) or improvements in DAS-28 following high-intensity interval training (HIIT) (#). Genes included in the pathways diagram are either highly associated (Spearman’s rho p < 0.001) or part of significantly associated ingenuity canonical pathways (p < 0.05). Genes whose expression significantly (p < 0.05) changes following HIIT are listed ($). Based on direction of positive (↑) or negative (↓) associations, genes whose function is to promote/upregulate (blue) or inhibit/downregulate (red) a specific pathway are highlighted. Bolded arrows represent proposed upregulated pathways. Dashed arrows represent proposed downregulated pathways. Green end-dotted arrows represent hypothesized pathways in which altered skeletal muscle metabolism may contribute to chronic immune-activation and inflammation in RA

Automatic matches of the figure's words to Homo sapiens gene names (unchecked): RPL15, GLDC, LIAS, AMT, GCSH, NDUFV3, COMT, LRTOMT, PDK2, DLD, SUCLA2, LDHB, ACSS2, IDH3B, IDH3G, PXMP2, BCKDHB, DBT, OAT, DLST, OGDH, HIF1A, AASS
Automatic matches of the figure's words to Mus musculus gene names (unchecked): Rpl15, thf, Gldc, Lias, Amt, Gcsh, Ndufv3, Comt, Pdk2, Dld, Sucla2, Ldhb, Acss2, Idh3b, Idh3g, Pxmp2, Bckdhb, Dbt, Oat, Dlst, Ogdh, Hif1a, Aass
